Curated chemical-gene interactions, Comparative Toxicogenomics Database
Organism: Rattus norvegicus

The compound results in decreased activity of protein:
- Cat, Gsr (PMID 10647909)
- Abcg2 (PMID 17093006)

The compound results in increased expression of mRNA:
- Gclc, Gclm, Hmox1 (PMID 22864849)

The compound results in increased expression of protein:
- Gclc, Gclm, Hmox1 (PMID 22864849)

The compound binds to protein:
- Afp (PMID 23013281)

The compound affects the activity of protein:
- Ahr (PMID 19286049)

The compound results in increased activity of protein:
- Mapk1 (PMID 22864849)

Interactions in context:
- the compound inhibits the reaction [ABCG2 protein affects the transport of Nitrofurantoin] (PMID 19732493)
- the compound inhibits the reaction [Cadmium results in increased expression of AGER mRNA] (PMID 37224935)
- the compound inhibits the reaction [Acetaminophen results in decreased expression of ALB protein] (PMID 30794797)
- the compound inhibits the reaction [Cadmium results in increased expression of APAF1 mRNA] (PMID 37224935)
- the compound inhibits the reaction [Diethylnitrosamine results in increased expression of ARRB2 mRNA] (PMID 21167192)
- the compound inhibits the reaction [Diethylnitrosamine results in increased expression of ARRB2 protein] (PMID 21167192)
- the compound inhibits the reaction [Cadmium results in increased expression of BAX mRNA] (PMID 37224935)
- the compound inhibits the reaction [Iron-Dextran Complex results in increased expression of BAX protein] (PMID 38432408)
- the compound inhibits the reaction [Isoniazid results in increased expression of BAX protein] (PMID 33121995)
- the compound inhibits the reaction [Testosterone results in decreased expression of BAX mRNA] (PMID 29247772)
- the compound promotes the reaction [Diethylnitrosamine results in increased expression of BAX protein] (PMID 21167192)
- the compound inhibits the reaction [Cadmium results in decreased expression of BCL2 mRNA] (PMID 37224935)
- the compound inhibits the reaction [Iron-Dextran Complex results in decreased expression of BCL2 protein] (PMID 38432408)
- the compound inhibits the reaction [Testosterone results in increased expression of BCL2 mRNA] (PMID 29247772)
- the compound inhibits the reaction [Diethylnitrosamine results in increased expression of BCL2L1 mRNA] (PMID 21167192)
- the compound inhibits the reaction [Diethylnitrosamine results in increased expression of BCL2L1 protein] (PMID 21167192)
- the compound inhibits the reaction [Cadmium results in increased expression of BECN1 mRNA] (PMID 37224935)
- the compound inhibits the reaction [Iron-Dextran Complex results in increased expression of CASP1 protein] (PMID 38432408)
- the compound inhibits the reaction [Acetaminophen results in increased activity of CASP3 protein] (PMID 28682524)
- the compound inhibits the reaction [Cadmium results in increased expression of CASP3 mRNA] (PMID 37224935)
- the compound inhibits the reaction [Colistin results in increased expression of CASP3 protein] (PMID 30273961)
- the compound inhibits the reaction [Freund's Adjuvant results in increased activity of CASP3 protein] (PMID 24932515)
- the compound inhibits the reaction [Iron-Dextran Complex results in increased activity of CASP3 protein] (PMID 38432408)
- the compound inhibits the reaction [Testosterone results in decreased cleavage of CASP3 protein] (PMID 29247772)
- the compound inhibits the reaction [Thioacetamide results in increased expression of CASP3 protein] (PMID 30500344)
- [Diethylnitrosamine co-treated with the compound] results in increased expression of CASP3 protein (PMID 21167192)
- the compound inhibits the reaction [Acetaminophen results in decreased activity of CAT protein] (PMID 28682524)
- the compound inhibits the reaction [Colistin results in decreased activity of CAT protein] (PMID 30273961)
- the compound inhibits the reaction [ferric nitrilotriacetate results in decreased activity of CAT protein] (PMID 23194824)
- the compound inhibits the reaction [Isoniazid results in decreased activity of CAT protein] (PMID 33121995)
- the compound inhibits the reaction [Testosterone results in decreased activity of CAT protein] (PMID 29247772)
- the compound inhibits the reaction [Testosterone results in decreased expression of CDKN1A mRNA] (PMID 29247772)
- the compound inhibits the reaction [Freund's Adjuvant results in increased expression of FASLG mRNA] (PMID 24932515)
- the compound inhibits the reaction [Freund's Adjuvant results in increased expression of FSHB protein] (PMID 24932515)
- [Buthionine Sulfoximine results in decreased activity of [GCLC protein binds to GCLM protein]] inhibits the reaction [the compound inhibits the reaction [tert-Butylhydroperoxide results in increased chemical synthesis of Reactive Oxygen Species]] (PMID 22864849)
- the compound inhibits the reaction [Isoniazid results in increased expression of GCLC mRNA] (PMID 33121995)
- [the compound results in increased expression of GCLC mRNA] which results in decreased susceptibility to tert-Butylhydroperoxide (PMID 22864849)
- MAPK1 protein affects the reaction [the compound results in increased expression of GCLC protein] (PMID 22864849)
- NFE2L2 protein affects the reaction [the compound results in increased expression of GCLC protein] (PMID 22864849)
- the compound inhibits the reaction [Isoniazid results in increased expression of GCLM mRNA] (PMID 33121995)
- [the compound results in increased expression of GCLM mRNA] which results in decreased susceptibility to tert-Butylhydroperoxide (PMID 22864849)
- MAPK1 protein affects the reaction [the compound results in increased expression of GCLM protein] (PMID 22864849)
- NFE2L2 protein affects the reaction [the compound results in increased expression of GCLM protein] (PMID 22864849)
- the compound inhibits the reaction [Isoniazid results in increased expression of GFAP mRNA] (PMID 33121995)
- the compound inhibits the reaction [Isoniazid results in increased expression of GFAP protein] (PMID 33121995)
- the compound inhibits the reaction [Iron-Dextran Complex results in increased expression of GOT1 protein] (PMID 38432408)
- the compound inhibits the reaction [Acetaminophen results in increased activity of GPT protein] (PMID 28682524, 31625388)
- the compound inhibits the reaction [Acetaminophen results in increased expression of GPT protein] (PMID 30794797)
- the compound inhibits the reaction [Iron-Dextran Complex results in increased expression of GPT protein] (PMID 38432408)
- the compound inhibits the reaction [Cadmium results in decreased expression of HMOX1 mRNA] (PMID 37224935)
- the compound inhibits the reaction [Isoniazid results in increased expression of HMOX1 mRNA] (PMID 33121995)
- [the compound results in increased expression of HMOX1 mRNA] which results in decreased susceptibility to tert-Butylhydroperoxide (PMID 22864849)
- MAPK1 protein affects the reaction [the compound results in increased expression of HMOX1 protein] (PMID 22864849)
- NFE2L2 protein affects the reaction [the compound results in increased expression of HMOX1 protein] (PMID 22864849)
- [zinc protoporphyrin results in decreased activity of HMOX1 protein] inhibits the reaction [the compound inhibits the reaction [tert-Butylhydroperoxide results in increased chemical synthesis of Reactive Oxygen Species]] (PMID 22864849)
- the compound inhibits the reaction [Testosterone results in increased expression of IGF1 mRNA] (PMID 29247772)
- the compound inhibits the reaction [Testosterone results in increased expression of IGF1R mRNA] (PMID 29247772)
- the compound inhibits the reaction [Cyclophosphamide results in increased expression of IL10 protein] (PMID 37263553)
- the compound inhibits the reaction [Freund's Adjuvant results in decreased expression of IL10 protein] (PMID 24932515)
- the compound inhibits the reaction [Acetaminophen results in increased expression of IL1B protein] (PMID 28682524)
- the compound inhibits the reaction [Cadmium results in increased expression of IL1B mRNA] (PMID 37224935)
- the compound inhibits the reaction [Cadmium results in increased expression of IL1B protein] (PMID 37224935)
- the compound inhibits the reaction [Cyclophosphamide results in increased expression of IL1B protein] (PMID 37263553)
- the compound inhibits the reaction [Iron-Dextran Complex results in increased expression of IL1B protein] (PMID 38432408)
- the compound inhibits the reaction [Isoniazid results in increased expression of IL1B mRNA] (PMID 33121995)
- the compound inhibits the reaction [Cyclophosphamide results in increased expression of IL6 protein] (PMID 37263553)
- the compound inhibits the reaction [[Diethylnitrosamine co-treated with ferric nitrilotriacetate] results in increased expression of IL6 protein] (PMID 23194824)
- the compound inhibits the reaction [Iron-Dextran Complex results in increased expression of IL6 protein] (PMID 38432408)
- the compound inhibits the reaction [Isoniazid results in increased expression of IL6 mRNA] (PMID 33121995)
- the compound inhibits the reaction [Thioacetamide results in increased expression of IL6 protein] (PMID 30500344)
- bisphenol A diglycidyl ether inhibits the reaction [the compound inhibits the reaction [Fructose results in increased expression of INS1 protein]] (PMID 25169908)
- the compound inhibits the reaction [Fructose results in increased expression of INS1 protein] (PMID 25169908)
- the compound inhibits the reaction [Freund's Adjuvant results in increased expression of LHB protein] (PMID 24932515)
- the compound inhibits the reaction [Acetaminophen results in increased expression of MAP1LC3B protein] (PMID 28682524)
- the compound inhibits the reaction [Colistin results in increased expression of MAP1LC3B protein] (PMID 30273961)
- the compound inhibits the reaction [Cyclophosphamide results in increased expression of MAPK14 protein] (PMID 37263553)
- the compound inhibits the reaction [Freund's Adjuvant results in increased activity of MPO protein] (PMID 24932515)
- the compound inhibits the reaction [Iron-Dextran Complex results in increased expression of MPO protein] (PMID 38432408)
- the compound affects the localization of and results in increased activity of NFE2L2 protein (PMID 22864849)
- the compound inhibits the reaction [Cadmium results in decreased expression of NFE2L2 mRNA] (PMID 37224935)
- the compound inhibits the reaction [Isoniazid results in increased expression of NFE2L2 mRNA] (PMID 33121995)
- the compound inhibits the reaction [Cadmium results in increased expression of NFKB1 mRNA] (PMID 37224935)
- the compound inhibits the reaction [Isoniazid results in increased expression of NFKB1 mRNA] (PMID 33121995)
- the compound inhibits the reaction [Thioacetamide results in increased expression of NFKB1 protein] (PMID 30500344)
- the compound inhibits the reaction [Cadmium results in increased expression of NLRP3 mRNA] (PMID 37224935)
- the compound inhibits the reaction [Iron-Dextran Complex results in increased expression of NLRP3 protein] (PMID 38432408)
- the compound inhibits the reaction [Cyclophosphamide results in increased expression of NOS2 protein] (PMID 37263553)
- the compound inhibits the reaction [[Diethylnitrosamine co-treated with ferric nitrilotriacetate] results in increased expression of NOS2 protein] (PMID 23194824)
- the compound inhibits the reaction [ferric nitrilotriacetate results in increased expression of NOS2 protein] (PMID 23194824)
- the compound inhibits the reaction [Freund's Adjuvant results in increased expression of NOS2 protein] (PMID 24932515)
- the compound inhibits the reaction [alpha-naphthyl thiourea results in decreased expression of NOS3 mRNA] (PMID 30974023)
- the compound inhibits the reaction [Cadmium results in decreased expression of NPHS1 protein] (PMID 37224935)
- the compound inhibits the reaction [Cadmium results in decreased expression of NQO1 mRNA] (PMID 37224935)
- the compound inhibits the reaction [Isoniazid results in increased expression of NQO1 mRNA] (PMID 33121995)
- the compound inhibits the reaction [Cyclophosphamide results in increased expression of PARP1 protein] (PMID 37263553)
- the compound inhibits the reaction [[Diethylnitrosamine co-treated with ferric nitrilotriacetate] results in increased expression of PCNA protein] (PMID 23194824)
- the compound inhibits the reaction [Testosterone results in increased expression of PCNA protein] (PMID 29247772)
- the compound inhibits the reaction [Iron-Dextran Complex results in decreased expression of PPARG protein] (PMID 38432408)
- the compound inhibits the reaction [[Diethylnitrosamine co-treated with ferric nitrilotriacetate] results in increased expression of PTGS2 protein] (PMID 23194824)
- the compound inhibits the reaction [Diethylnitrosamine results in increased expression of PTGS2 mRNA] (PMID 21167192)
- the compound inhibits the reaction [ferric nitrilotriacetate results in increased expression of PTGS2 protein] (PMID 23194824)
- the compound inhibits the reaction [Freund's Adjuvant results in increased expression of PTGS2 protein] (PMID 24932515)
- the compound inhibits the reaction [Iron-Dextran Complex results in increased expression of PYCARD protein] (PMID 38432408)
- the compound inhibits the reaction [[Diethylnitrosamine co-treated with ferric nitrilotriacetate] results in increased localization of RELA protein] (PMID 23194824)
- the compound inhibits the reaction [Diethylnitrosamine results in increased expression of RELA mRNA] (PMID 21167192)
- the compound inhibits the reaction [Diethylnitrosamine results in increased expression of RELA protein] (PMID 21167192)
- the compound inhibits the reaction [Iron-Dextran Complex results in increased localization of and results in increased acetylation of RELA protein] (PMID 38432408)
- the compound inhibits the reaction [Testosterone results in increased activity of RELA protein] (PMID 29247772)
- the compound inhibits the reaction [Iron-Dextran Complex results in decreased expression of SIRT1 protein] (PMID 38432408)
- [the compound results in decreased activity of SLC16A1 protein] which results in decreased uptake of Sodium Oxybate (PMID 17108059)
- the compound inhibits the reaction [Freund's Adjuvant results in decreased expression of STAR mRNA] (PMID 24932515)
- the compound inhibits the reaction [Cyclophosphamide results in increased phosphorylation of STAT3 protein] (PMID 37263553)
- the compound inhibits the reaction [Thioacetamide results in increased expression of TLR4 mRNA] (PMID 30500344)
- the compound inhibits the reaction [Acetaminophen results in increased expression of TNF protein] (PMID 28682524, 31625388)
- the compound inhibits the reaction [Cadmium results in increased expression of TNF mRNA] (PMID 37224935)
- the compound inhibits the reaction [Cyclophosphamide results in increased expression of TNF protein] (PMID 37263553)
- the compound inhibits the reaction [[Diethylnitrosamine co-treated with ferric nitrilotriacetate] results in increased expression of TNF protein] (PMID 23194824)
- the compound inhibits the reaction [Freund's Adjuvant results in increased expression of TNF protein] (PMID 24932515)
- the compound inhibits the reaction [Iron-Dextran Complex results in increased expression of TNF protein] (PMID 38432408)
- the compound inhibits the reaction [Isoniazid results in increased expression of TNF protein] (PMID 33121995)
- the compound inhibits the reaction [Thioacetamide results in increased expression of TNF protein] (PMID 30500344)
- Silymarin promotes the reaction [the compound inhibits the reaction [Acetaminophen results in increased expression of TNF protein]] (PMID 31625388)
- the compound inhibits the reaction [Diethylnitrosamine results in decreased expression of TP53 mRNA] (PMID 21167192)
- the compound inhibits the reaction [Testosterone results in decreased expression of TP53 mRNA] (PMID 29247772)
- [Diethylnitrosamine co-treated with the compound] results in increased expression of TP53 protein (PMID 21167192)
- the compound promotes the reaction [UGT1A1 protein results in increased glucuronidation of Bilirubin] (PMID 17599282)
- UGT1A7 protein results in increased glucuronidation of the compound (PMID 15502008)
- UGT1A8 protein results in increased glucuronidation of the compound (PMID 15502008)
- the compound inhibits the reaction [alpha-naphthyl thiourea results in increased expression of VEGFA mRNA] (PMID 30974023)

Effects on cell and tissue processes:
- the compound inhibits the reaction [Acetaminophen results in increased alkaline phosphatase activity], in Serum (PMID 28682524, 31625388)
- the compound inhibits the reaction [Thioacetamide results in decreased ammonium homeostasis], in Serum (PMID 30500344)
- the compound inhibits the reaction [[Thioacetamide results in decreased ammonium homeostasis] which results in increased abundance of Ammonia], in Serum (PMID 30500344)
- the compound inhibits the reaction [[Cadmium results in decreased catalase activity] which results in decreased activity of CAT protein], in Kidney (PMID 37224935)
- the compound inhibits the reaction [[[Cadmium results in increased detection of oxidative stress] which results in decreased catalase activity] which results in decreased activity of CAT protein], in Kidney (PMID 37224935)
- the compound inhibits the reaction [sodium arsenite results in increased cellular response to DNA damage stimulus], in Liver (PMID 29308674)
- the compound inhibits the reaction [sodium arsenite results in increased cellular response to DNA damage stimulus], in Blood (PMID 29308674)
- the compound inhibits the reaction [sodium arsenite results in increased cellular response to DNA damage stimulus], in Brain (PMID 29308674)
- the compound inhibits the reaction [Cyclophosphamide results in decreased cGMP biosynthetic process], in Urinary Bladder (PMID 37263553)
- bisphenol A diglycidyl ether inhibits the reaction [the compound inhibits the reaction [Fructose results in increased cholesterol biosynthetic process]], in Serum (PMID 25169908)
- the compound inhibits the reaction [Fructose results in increased cholesterol biosynthetic process], in Serum (PMID 25169908)
- the compound inhibits the reaction [[Cadmium affects creatinine metabolic process] which results in increased abundance of Creatinine], in Serum (PMID 37224935)
- the compound inhibits the reaction [[Cadmium results in increased detection of oxidative stress] which results in decreased glutathione peroxidase activity], in Kidney (PMID 37224935)
- the compound inhibits the reaction [[Cadmium results in increased detection of oxidative stress] which results in increased abundance of Glutathione], in Kidney (PMID 37224935)
- the compound inhibits the reaction [[Cadmium results in increased detection of oxidative stress] which results in increased abundance of Malondialdehyde], in Kidney (PMID 37224935)
- the compound inhibits the reaction [Acetaminophen results in decreased glutathione biosynthetic process], in Liver (PMID 28682524)
- the compound inhibits the reaction [alpha-naphthyl thiourea results in decreased glutathione biosynthetic process], in Lung (PMID 30974023)
- the compound inhibits the reaction [alpha-naphthyl thiourea results in decreased glutathione biosynthetic process], in Heart Ventricles (PMID 30974023)
- the compound inhibits the reaction [Testosterone results in decreased glutathione biosynthetic process], in Prostate (PMID 29247772)
- the compound inhibits the reaction [Colistin results in increased glutathione metabolic process], in Testis (PMID 30273961)
- the compound inhibits the reaction [[Colistin results in increased glutathione metabolic process] which results in decreased abundance of Glutathione], in Testis (PMID 30273961)
- the compound inhibits the reaction [Thioacetamide results in increased glutathione metabolic process], in Brain (PMID 30500344)
- the compound inhibits the reaction [[Thioacetamide results in increased glutathione metabolic process] which results in decreased abundance of Glutathione], in Brain (PMID 30500344)
- the compound inhibits the reaction [Acetaminophen results in decreased glutathione peroxidase activity], in Liver (PMID 28682524)
- the compound inhibits the reaction [Cadmium results in decreased glutathione peroxidase activity], in Kidney (PMID 37224935)
- the compound inhibits the reaction [Isoniazid results in decreased glutathione peroxidase activity], in Cerebral Cortex (PMID 33121995)
- the compound inhibits the reaction [Methotrexate results in decreased homeostasis of number of cells within a tissue], in Dentate Gyrus, Neural Stem Cells (PMID 35779630)
- the compound inhibits the reaction [Iron-Dextran Complex results in increased iron import into cell], in Liver (PMID 38432408)
- the compound inhibits the reaction [Acetaminophen results in increased L-aspartate:2-oxoglutarate aminotransferase activity], in Serum (PMID 28682524, 31625388)
- the compound inhibits the reaction [alpha-naphthyl thiourea results in increased leukocyte migration involved in inflammatory response], in Lung (PMID 30974023)
- the compound inhibits the reaction [alpha-naphthyl thiourea results in increased leukocyte migration involved in inflammatory response], in Pulmonary Artery (PMID 30974023)
- the compound inhibits the reaction [alpha-naphthyl thiourea results in increased leukocyte migration involved in inflammatory response], in Heart Ventricles (PMID 30974023)
- the compound inhibits the reaction [alpha-naphthyl thiourea results in increased leukocyte migration involved in inflammatory response], in Liver (PMID 30974023)
- the compound inhibits the reaction [Cadmium results in increased leukocyte migration involved in inflammatory response], in Kidney (PMID 37224935)
- the compound inhibits the reaction [Acetaminophen results in increased lipid catabolic process], in Liver (PMID 28682524)
- the compound inhibits the reaction [[alpha-naphthyl thiourea results in increased lipid catabolic process] which results in increased abundance of Malondialdehyde], in Lung (PMID 30974023)
- the compound inhibits the reaction [[alpha-naphthyl thiourea results in increased lipid catabolic process] which results in increased abundance of Malondialdehyde], in Heart Ventricles (PMID 30974023)
- the compound inhibits the reaction [sodium arsenite results in increased lipid catabolic process], in Liver (PMID 29308674)
- the compound inhibits the reaction [sodium arsenite results in increased lipid catabolic process], in Blood (PMID 29308674)
- the compound inhibits the reaction [sodium arsenite results in increased lipid catabolic process], in Brain (PMID 29308674)
- the compound inhibits the reaction [Testosterone results in increased lipid catabolic process], in Prostate (PMID 29247772)
- the compound inhibits the reaction [2-amino-1-methyl-6-phenylimidazo(4,5-b)pyridine results in increased lipid oxidation], in Plasma (PMID 10647909)
- the compound inhibits the reaction [[2-amino-1-methyl-6-phenylimidazo(4,5-b)pyridine results in increased lipid oxidation] which results in increased abundance of Malondialdehyde], in Plasma (PMID 10647909)
- the compound inhibits the reaction [Colistin results in increased lipid oxidation], in Testis (PMID 30273961)
- the compound inhibits the reaction [[Colistin results in increased lipid oxidation] which results in increased abundance of Malondialdehyde], in Testis (PMID 30273961)
- the compound inhibits the reaction [Thioacetamide results in increased lipid oxidation], in Brain (PMID 30500344)
- the compound inhibits the reaction [[Thioacetamide results in increased lipid oxidation] which results in increased abundance of Malondialdehyde], in Brain (PMID 30500344)
- the compound inhibits the reaction [sodium arsenite results in increased micronucleus organization], in Bone Marrow Cells (PMID 29308674)
- the compound inhibits the reaction [Methotrexate results in increased negative regulation of cell division], in Dentate Gyrus (PMID 35779630)
- the compound inhibits the reaction [Methotrexate results in increased negative regulation of cell population proliferation], in Dentate Gyrus (PMID 35779630)
- the compound inhibits the reaction [Colistin results in increased negative regulation of flagellated sperm motility], in Epididymis (PMID 30273961)
- the compound inhibits the reaction [Colistin results in increased negative regulation of glutathione peroxidase activity], in Testis (PMID 30273961)
- the compound inhibits the reaction [Colistin results in increased negative regulation of superoxide dismutase activity], in Testis (PMID 30273961)
- the compound inhibits the reaction [alpha-naphthyl thiourea results in increased nitric oxide biosynthetic process], in Lung (PMID 30974023)
- the compound inhibits the reaction [alpha-naphthyl thiourea results in increased nitric oxide biosynthetic process], in Heart Ventricles (PMID 30974023)
- the compound inhibits the reaction [Freund's Adjuvant results in increased nitric oxide biosynthetic process], in Testis (PMID 24932515)
- the compound inhibits the reaction [Cyclophosphamide results in increased positive regulation of apoptotic process], in Urinary Bladder (PMID 37263553)
- the compound inhibits the reaction [Colistin results in increased positive regulation of cell death], in Spermatozoa (PMID 30273961)
- the compound results in decreased positive regulation of glutathione peroxidase activity, in Erythrocytes (PMID 10647909)
- the compound inhibits the reaction [Cyclophosphamide results in increased positive regulation of lipid catabolic process], in Urinary Bladder (PMID 37263553)
- the compound inhibits the reaction [Iron-Dextran Complex results in increased positive regulation of lipid catabolic process], in Liver (PMID 38432408)
- the compound inhibits the reaction [Thioacetamide results in increased positive regulation of neuron death], in Brain (PMID 30500344)
- the compound inhibits the reaction [sodium arsenite results in increased protein oxidation], in Liver (PMID 29308674)
- the compound inhibits the reaction [sodium arsenite results in increased protein oxidation], in Blood (PMID 29308674)
- the compound inhibits the reaction [sodium arsenite results in increased protein oxidation], in Brain (PMID 29308674)
- the compound inhibits the reaction [Fructose results in increased reactive oxygen species biosynthetic process], in Aorta (PMID 25169908)
- the compound inhibits the reaction [alpha-naphthyl thiourea results in decreased respiratory system process], in Lung (PMID 30974023)
- the compound inhibits the reaction [Freund's Adjuvant results in decreased spermatogenesis], in Testis, Seminiferous Tubules (PMID 24932515)
- the compound inhibits the reaction [Acetaminophen results in decreased superoxide dismutase activity], in Liver (PMID 28682524)
- the compound inhibits the reaction [Isoniazid results in decreased superoxide dismutase activity], in Cerebral Cortex (PMID 33121995)
- the compound inhibits the reaction [Testosterone results in decreased superoxide dismutase activity], in Prostate (PMID 29247772)
- the compound inhibits the reaction [Acetaminophen results in increased urate biosynthetic process], in Serum (PMID 30794797)
- the compound inhibits the reaction [Acetaminophen affects urate metabolic process], in Serum (PMID 30794797)
- the compound inhibits the reaction [[Cadmium affects urea metabolic process] which results in increased abundance of Urea], in Serum (PMID 37224935)
- 2-chloro-5-nitrobenzanilide inhibits the reaction [the compound inhibits the reaction [Fructose results in increased vasoconstriction]], in Aorta (PMID 25169908)
- bisphenol A diglycidyl ether inhibits the reaction [the compound inhibits the reaction [Fructose results in increased vasoconstriction]], in Aorta (PMID 25169908)
- the compound inhibits the reaction [Fructose results in increased vasoconstriction], in Aorta (PMID 25169908)

Compound: chrysin (MeSH C043561)
